# HEXB (hexosaminidase subunit beta)

Organism: Homo sapiens
Source: CollecTRI2
Regulator class: other regulator or complex
Content: signed links from curated resources and from text mining of abstracts (ExTRI2); counts in brackets are statements of an increase or a decrease

Activated targets (1):
- CCL3 (C-C motif chemokine ligand 3): GOA
